Fbln2 (MGI:MGI:95488)
GO-CAM causal activity model. Organism: Mus musculus.

Annotated activities:
- Fbln2 has extracellular matrix binding [PMID 18757743]
- Fbln2 acts causally upstream of or within positive regulation of cell-substrate adhesion [PMID 18757743]
- Fbln2 has protein binding; input Nid2 [PMID 12243745]